afimoxifene
Mus musculus, Comparative Toxicogenomics Database, MeSH C016601

Afimoxifene results in decreased expression of mRNA:
- Adamts16, B3gnt8, Dhcr24, Dhrs9, Fat1, Gbp9, Kcnq1ot1, Lrp2, Mylk, Neat1, Sema3g, Spaca6, Thoc2l, Wnk2 (PMID 26879975)
- Krt19, Met, Mmp12 (PMID 17640349)

Afimoxifene results in increased expression of mRNA:
- Csf2, Hsd17b11, Padi1, Padi2, Rmrp, Rpph1, Slc35g1 (PMID 26879975)
- Ccnd1, Cdkn1b, Erbb2, Igf1r, Mmp13 (PMID 17640349)
- Igf1 (PMID 10965916)

Afimoxifene results in increased expression of protein:
- C3, Ltf (PMID 11390168)
- Pcna (PMID 10965916)

Afimoxifene binds to protein:
- Esr1 (PMID 11162928)

Interactions in context:
- afimoxifene inhibits the reaction [icariin results in increased phosphorylation of AKT1 protein] (PMID 35259346)
- PPARG mRNA promotes the reaction [afimoxifene results in decreased expression of CD36 protein] (PMID 27358406)
- afimoxifene binds to and affects the folding of ESR1 protein mutant form (PMID 27721470)
- ESR1 protein promotes the reaction [afimoxifene results in increased phosphorylation of and results in increased activity of IGF1R protein] (PMID 10965916)
- afimoxifene binds to and results in decreased activity of ESRRG protein (PMID 15161930)
- afimoxifene inhibits the reaction [Estradiol results in increased expression of GREB1 mRNA] (PMID 26879975)
- afimoxifene results in increased phosphorylation of and results in increased activity of IGF1R protein (PMID 10965916)
- afimoxifene binds to and results in increased activity of NR1I2 protein (PMID 33049310)
- afimoxifene inhibits the reaction [Estradiol results in increased expression of PGR mRNA] (PMID 26879975)
- afimoxifene binds to and results in increased activity of PPARG protein (PMID 33049310)
- afimoxifene inhibits the reaction [Estradiol results in increased expression of S100A6 protein] (PMID 26879975)
- afimoxifene inhibits the reaction [icariin results in increased phosphorylation of SRC protein] (PMID 35259346)

Effects on cell and tissue processes:
- afimoxifene affects calcium channel activity, in Myocytes, Cardiac, Cells, Cultured (PMID 24205315)
- afimoxifene affects cardiac muscle cell contraction, in Myocytes, Cardiac, Cells, Cultured (PMID 24205315)
- afimoxifene inhibits the reaction [Estradiol results in increased cellular metabolic process], in Oviducts, Epithelial Cells, Cells, Cultured (PMID 26879975)
